MNXR161255: Phospholipid: diacylglycerol acyltransferase (16:1(9Z)/20:5(5Z,8Z,11Z,14Z,17Z)/22:6(4Z,7Z,10Z,13Z,16Z,19Z))

Reaction: 1,2-Diacyl-sn-glycerol(16:1(9Z)/20:5(5Z,8Z,11Z,14Z,17Z)) + Phosphatidylethanolamine(18:1(9Z)/22:6(4Z,7Z,10Z,13Z,16Z,19Z)) = Triacylglycerol (16:1(9Z)/20:5(5Z,8Z,11Z,14Z,17Z)/22:6(4Z,7Z,10Z,13Z,16Z,19Z)) + 1-Oleoylglycerophosphoethanolamine (Delta 9)
Not balanced or not checked.
Compounds:
- 1,2-Diacyl-sn-glycerol(16:1(9Z)/20:5(5Z,8Z,11Z,14Z,17Z)) (MNXM1091529; biggM:12dgr1619Z205n3)
- Phosphatidylethanolamine(18:1(9Z)/22:6(4Z,7Z,10Z,13Z,16Z,19Z)) (MNXM1093884; biggM:pe1819Z226n3)
- Triacylglycerol (16:1(9Z)/20:5(5Z,8Z,11Z,14Z,17Z)/22:6(4Z,7Z,10Z,13Z,16Z,19Z)) (MNXM1094211; biggM:tag1619Z205n3226n3)
- 1-Oleoylglycerophosphoethanolamine (Delta 9) (MNXM9584; biggM:peole_hs), C23H46NO7P, charge 0, SMILES CCCCCCCC/C=C/CCCCCCCC(=O)OCC(O)COP(=O)(O)OCCN

The same reaction in each source database:
- BiGG PLDAGAT_HDE_EPA_DHA_PE_13_c (Phospholipid: diacylglycerol acyltransferase (16:1(9Z)/20:5(5Z,8Z,11Z,14Z,17Z)/22:6(4Z,7Z,10Z,13Z,16Z,19Z))): 1-Acyl-sn-glycero-3-phosphoethanolamine (n-C18:1) + Triacylglycerol (16:1(9Z)/20:5(5Z,8Z,11Z,14Z,17Z)/22:6(4Z,7Z,10Z,13Z,16Z,19Z)) = 1,2-Diacyl-sn-glycerol(16:1(9Z)/20:5(5Z,8Z,11Z,14Z,17Z)) + Phosphatidylethanolamine(18:1(9Z)/22:6(4Z,7Z,10Z,13Z,16Z,19Z))
